Ortholog: low-density lipoprotein receptor-related protein 8
KEGG ortholog K20052
Symbol: LRP8, APOER2

Genes in model organisms:
- Homo sapiens (human): LRP8
- Mus musculus (house mouse): Lrp8
- Rattus norvegicus (rat): Lrp8
